rosmarinic acid biosynthesis I

Source: MetaCyc pathway diagram

Processes:
1. tyr + 2-oxoglutarate <=> 4-hydroxyphenylpyruvate + glu
   catalysed by: AtrD; tryptophan aminotransferase [cytoplasm]; PhhC; tyrosine aminotransferase; tyrosine aminotransferase (inhibited by α-aminooxy-β-phenylpropanoate, carboxymethoxylamine, (R)-3- (3,4-dihydroxyphenyl)lactate); AspC; tyrosine aminotransferase (inhibited by (R)-3- (3,4-dihydroxyphenyl)lactate, α-aminooxy-β-phenylpropanoate, carboxymethoxylamine); TAT; AroJ (inhibited by glu); aromatic amino acid aminotransferase I; TyrB (needs or is activated by PLP) (inhibited by 3-methyl-2-oxobutanoate, tyr, leu)
2. NAD(P)H + H+ + 4-hydroxyphenylpyruvate => (R)-3-(4-hydroxyphenyl)lactate + NAD(P)+
   catalysed by: hydroxyphenylpyruvate reductase (inhibited by 4-coumaroyl-CoA, pyruvate, rosmarinate)
3. 4-coumaroyl-CoA + (R)-3-(4-hydroxyphenyl)lactate => 4-coumaroyl-4'-hydroxyphenyllactate + coenzyme A
   catalysed by: rosmarinic acid synthase (inhibited by 4-hydroxyphenylpyruvate, rosmarinate, p-hydroxymercuribenzoate, (S)-3,4-dihydroxyphenyllactate, coenzyme A)
4. H+ + NADPH + O2 + 4-coumaroyl-4'-hydroxyphenyllactate => NADP+ + H2O + caffeoyl-4'-hydroxyphenyllactate
   catalysed by: 4-coumaroyl-4'-hydroxyphenyllactate 3-hydroxylase (needs or is activated by (-)-methyl jasmonate); 4-coumaroyl-4'-hydroxyphenyllactate 3-hydroxylase (inhibited by metyrapone, ancymidol, miconazole, tetcyclacis)
5. NADPH + O2 + caffeoyl-4'-hydroxyphenyllactate + H+ => H2O + rosmarinate + NADP+
   catalysed by: hydroxycinnamoyl-4'-hydroxyphenyllactate 3'-hydroxylase (inhibited by tetcyclacis, metyrapone, miconazole)
6. 4-coumaroyl-4'-hydroxyphenyllactate + O2 + H+ + NADPH => NADP+ + 4-coumaroyl-3',4'-dihydroxyphenyllactate + H2O
   catalysed by: hydroxycinnamoyl-4'-hydroxyphenyllactate 3'-hydroxylase (inhibited by tetcyclacis, metyrapone, miconazole)
7. 4-coumaroyl-3',4'-dihydroxyphenyllactate + O2 + NADPH + H+ => rosmarinate + H2O + NADP+
   catalysed by: 4-coumaroyl-4'-hydroxyphenyllactate 3-hydroxylase (inhibited by metyrapone, ancymidol, miconazole, tetcyclacis)

Identifier: PWY-5048
